Category: Endoplasmic reticulum
Organism: Homo sapiens
Source: HPA subcellular, location

Members (551):
- ABCA4, ABCA9, ADAM9, ADAMTS9, AGPAT1, AGR2, AGR3, AKR1C1, AKR1C2, AKR1C3, AKR1C4, ALB, ALDH3A2, ALG1, ALG10, ALG10B, ALG12, ALG1L2, ALG6, ALG9, ALKBH1, AMFR, ANKLE2, ANKRD16, AOAH, ARFGAP1, ARHGAP5, ARID5B, ARL6IP1, ARL6IP5, ARLN, ASGR2, ASPH, ASTE1, ATG2B, ATL2, ATL3, ATP2A1, AVL9, BCAP31, BGN, BNIP1, BTG4, C11orf16, C16orf95, C22orf15, C22orf39, C2orf76, CAB39, CACNA1A
- CALR, CALU, CAMK4, CANX, CAST, CCDC22, CCDC47, CCPG1, CCR10, CCR9, CD1C, CD1D, CD3D, CD3E, CDC14A, CDS2, CEMIP, CERS1, CERS2, CERS5, CES1, CES2, CES3, CFB, CHKA, CHRNB4, CISD2, CKAP4, CLCC1, CLEC14A, CLEC3A, CLGN, CLN6, CLPTM1, CLPTM1L, CLTRN, CLUL1, CMYA5, CNPY3, COL10A1, COL11A1, COL15A1, COL1A1, COL1A2, COL22A1, COL25A1, COL3A1, COL4A3, COL4A6, COL6A3
- COL7A1, COMT, COPB2, COQ10A, CPB1, CPVL, CREB3L2, CSAD, CSGALNACT2, CTSF, CYB5B, CYB5D2, CYB5R3, CYFIP2, CYP2E1, CYP2S1, CYP51A1, CYTL1, DAD1, DBH, DDOST, DDRGK1, DERL1, DERL2, DGAT1, DHCR7, DIAPH2, DIP2B, DLC1, DLGAP3, DNAJB11, DNAJB12, DNAJB9, DNAJC1, DNAJC3, DPH2, DSC2, DUSP9, EBP, EBPL, ECM2, EDEM1, EDEM3, EI24, EIF2B4, EIF2S2, EIF4B, ELAPOR2, ELOVL1, ELOVL5
- EMC8, EMD, EPHB1, ERLIN1, ERLIN2, ERN2, ESYT1, FADS2, FAF2, FAM120C, FAM234B, FAU, FBLN1, FDFT1, FGA, FGB, FGFR3, FGG, FKBP7, FKBP8, FLT3, FMO5, FNDC3B, FUT10, FXYD5, FZD8, G6PC3, GANAB, GCG, GDAP1L1, GDAP2, GGH, GGNBP2, GIMAP1, GJC1, GNPTG, GPAA1, GPANK1, GPR89A, GPR89B, GRAMD1B, GRIN2A, GVQW3, GXYLT1, HACD3, HACE1, HDLBP, HM13, HRC, HSD17B2
- HSD3B1, HSD3B2, HSP90B1, HTR1B, IER3IP1, IFRD1, IGFBP2, IGLL1, IKBIP, IL18BP, IL20, INF2, IRAG2, ISOC1, ITGA1, ITGA10, ITGB1, ITPR2, JSRP1, KCNQ1, KCNQ2, KCTD20, KDELR3, KTN1, LAMA3, LAMC1, LAMC2, LARP1, LCLAT1, LCN2, LCTL, LIPM, LMAN1, LNPK, LOX, LOXL1, LPCAT1, LPCAT2, LRAT, LRPAP1, LRRC25, LRRC59, LRRN1, LRRN2, LTC4S, LYPD3, MANF, MARCHF1, MARCHF2, MARCHF6
- MARCKS, MATN3, MESD, MFAP4, MGRN1, MGST1, MGST2, MIA2, MMP19, MMRN1, MOGAT1, MOGS, MOK, MOSPD2, MPDU1, MPIG6B, MRAP, MS4A12, MSMO1, MTDH, MTTP, MXRA7, MYLK2, NAT8, NAT8B, NCEH1, NECAP2, NINJ2, NKIRAS1, NOMO1, NOTUM, NSDHL, NT5C3A, OGN, OMD, ORMDL1, ORMDL2, ORMDL3, OS9, P2RX1, P3H4, P4HA1, P4HA2, P4HB, PAH, PAPPA2, PCDHA1, PCNX2, PDE3B, PDIA3
- PDIA4, PDIA5, PDIA6, PEDS1, PEMT, PFKM, PGAP4, PGGT1B, PGRMC1, PID1, PIGV, PKD2, PLA2G3, PLCD4, PLD3, PLSCR2, PMEL, PNPLA6, PODXL, POGLUT1, POU2F1, PPIB, PRAF2, PRDX4, PREB, PRELP, PREX2, PRKCD, PRKCSH, PRR11, PRSS1, PRSS2, PRSS3, PTDSS1, PTGES, PTGIS, PTN, PTPN1, PTPN5, PTPRN, QTRT2, RAB1A, RAB1B, RAB42, RABL3, RAPGEF3, RARRES1, RASGRF2, RBMX2, RCN1
- RCN2, RCN3, REEP2, REEP4, REEP5, REEP6, RETNLB, RETREG1, REXO5, RHAG, RHBDD1, RNF5, RPL10, RPL10A, RPL10L, RPL13, RPL14, RPL17, RPL18, RPL21, RPL23A, RPL24, RPL26, RPL26L1, RPL27A, RPL28, RPL29, RPL30, RPL32, RPL34, RPL35, RPL36A, RPL36AL, RPL37A, RPL38, RPL4, RPL41, RPL5, RPL7, RPL8, RPL9P8, RPLP0, RPLP1, RPN1, RPN2, RPS11, RPS13, RPS14, RPS15, RPS16
- RPS17, RPS2, RPS20, RPS21, RPS23, RPS24, RPS25, RPS26, RPS27, RPS27A, RPS27L, RPS29, RPS3, RPS3A, RPS5, RPS6, RPS7, RPS8, RRBP1, RSAD2, RTBDN, RTN1, RTN3, RTN4, SAMD8, SAR1A, SAR1B, SARAF, SC5D, SCARA3, SCD, SEC16A, SEC16B, SEC23A, SEC23B, SEC61A1, SEC61B, SEC62, SEC63, SELENOS, SERP1, SERP2, SERPINB7, SERPINH1, SGPL1, SHLD1, SLC16A14, SLC17A8, SLC27A3, SLC35A4
- SLC35B1, SLC39A14, SLC39A7, SLC39A9, SLMAP, SMAP, SMCO1, SMPD3, SNX11, SOAT1, SOCS2, SPTLC1, SREBF2, SSR1, SSR4, ST8SIA6, STARD3, STBD1, STC2, STIM1, STMN2, STT3B, STX18, SURF4, SYT8, SYVN1, TAP1, TAP2, TBXAS1, TCL1A, TDRD6, TECR, TEKTIP1, TEX264, THBS1, TLR10, TLR6, TM7SF2, TMCC3, TMCO1, TMCO4, TMEM109, TMEM14A, TMEM18, TMEM185A, TMEM185B, TMEM205, TMEM212, TMEM214, TMEM230
- TMEM259, TMEM45A, TMEM97, TMX1, TOR1AIP2, TOR2A, TP53I11, TPTE, TPTE2, TRAK1, TRAPPC2, TRAPPC2B, TRAPPC6B, TRIM61, TSBP1, TSN, TTC39B, TXNDC5, UBA52, UBXN4, UBXN8, UCKL1, UFL1, UGT1A6, USP14, UTP15, VAPA, VAPB, VARS1, VIP, VKORC1, VKORC1L1, VMP1, VRK2, VSTM5, VTN, WDPCP, WDR83OS, WLS, XYLT1, YBX1, YIPF5, ZDHHC9, ZFYVE1, ZMYM2, ZNF33A, ZNF33B, ZNF501, ZNF804A, ZSCAN21
- ZW10